FoxO family signaling

Organism: Homo sapiens
Source: NCI-Nature Pathway Interaction Database foxopathway

Outcomes:
- proteasomal ubiquitin-dependent protein catabolic process: activated by: FOXO1/SKP2 {inactive}

Steps (the source gives no order; links and order are inferred where one step's product is used by another), forming a cycle whose starting point here is arbitrary:

Step 1: Transport
FOXO4 [cytoplasm] => FOXO4 [nucleus]
Catalysed by: Ran/GTP
Where:
  Ran/GTP = complex of Ran, GTP
Evidence (PubMed): 11313479
Leads to: step 2, step 7, step 8, step 9, step 22, step 5, step 10, step 4

Step 2
FOXO4 => FOXO4 {O-phospho-L-threonine at 32, O-phospho-L-serine at 197, O-phospho-L-serine at 262}
Compartment: nucleus
Catalysed by: Akt1 {active, O-phospho-L-threonine at 308, O-phospho-L-serine at 473}
Evidence (PubMed): 10217147
Leads to: step 3

Step 3: Complex assembly
14-3-3 family + FOXO4 {O-phospho-L-threonine at 32, O-phospho-L-serine at 197, O-phospho-L-serine at 262} => FOXO4/14-3-3 family
Compartment: nucleus
Where:
  14-3-3 family = any of YWHAH, YWHAZ, YWHAQ, YWHAS (SFN), 14-3-3 E (YWHAE), YWHAG, YWHAB
  FOXO4/14-3-3 family = complex of FOXO4 {O-phospho-L-threonine at 32, O-phospho-L-serine at 197, O-phospho-L-serine at 262}, 14-3-3 family
Evidence (PubMed): 11313479
Leads to: step 4

Step 4: Transport
FOXO4 [nucleus] + FOXO4/14-3-3 family [nucleus] => FOXO4 [cytoplasm] + FOXO4/14-3-3 family [cytoplasm]
Catalysed by: Ran/GTP/Exportin 1
Where:
  Ran/GTP/Exportin 1 = complex of Exportin 1 (XPO1), Ran, GTP
Evidence (PubMed): 11313479
Leads to: step 1

Step 5
FOXO4 => FOXO4 {active, ubiquitinylated lysine}
Compartment: nucleus
Activated by: the process response to oxidative stress
Evidence (PubMed): 16964248
Leads to: step 6

Step 6
FOXO4 {active, ubiquitinylated lysine} => FOXO4 {inactive}
Compartment: nucleus
Catalysed by: USP7
Evidence (PubMed): 16964248

Step 7: Gene expression
Product: GADD45A
Activated by: FOXO4 [nucleus]
Evidence (PubMed): 12048180

Step 8: Gene expression
Product: BCL6
Activated by: FOXO4 [nucleus]
Evidence (PubMed): 11777915

Step 9: Gene expression
Product: ZNF216 (ZFAND5)
Activated by: FOXO4 [nucleus]
Evidence (PubMed): 16424905

Step 10: Gene expression
Product: P130 (RBL2)
Activated by: FOXO4 [nucleus]
Evidence (PubMed): 11884591

Step 11
FOXO1 => FOXO1 {inactive, N-acetylated L-lysine}
Compartment: nucleus
Catalysed by: Cbp/p300
Activated by: the process response to oxidative stress
Where:
  Cbp/p300 = any of p300 (EP300), CBP (CREBBP)
Evidence (PubMed): 15220471
Leads to: step 12

Step 12: Complex assembly
SIRT1 + FOXO1 {inactive, N-acetylated L-lysine} => FOXO1/SIRT1 {active}
Compartment: nucleus
Where:
  FOXO1/SIRT1 {active} = complex of FOXO1, SIRT1
Evidence (PubMed): 15788402, 15220471
Leads to: step 14, step 13

Step 13: Gene expression
Product: p27Kip1 (CDKN1B)
Activated by: FOXO1/SIRT1 {active} [nucleus]
Evidence (PubMed): 15220471
Leads to: step 31

Step 14: Gene expression
Product: MNSOD (SOD2)
Activated by: FOXO1/SIRT1 {active} [nucleus]
Evidence (PubMed): 15220471

Step 15
FOXO3a => FOXO3a {N-acetylated L-lysine at 242, N-acetylated L-lysine at 259, N-acetylated L-lysine at 271, N-acetylated L-lysine at 290, N-acetylated L-lysine at 569}
Compartment: nucleus
Catalysed by: PCAF (KAT2B)
Activated by: the process response to oxidative stress
Evidence (PubMed): 14976264
Leads to: step 16

Step 16: Complex assembly
SIRT1 + FOXO3a {N-acetylated L-lysine at 242, N-acetylated L-lysine at 259, N-acetylated L-lysine at 271, N-acetylated L-lysine at 290, N-acetylated L-lysine at 569} => FOXO3A/SIRT1 {active}
Compartment: nucleus
Where:
  FOXO3A/SIRT1 {active} = complex of FOXO3a, SIRT1
Evidence (PubMed): 14976264
Leads to: step 18, step 19, step 37, step 17

Step 17: Gene expression
Product: p27Kip1 (CDKN1B)
Activated by: FOXO3A/SIRT1 {active} [nucleus]
Evidence (PubMed): 14976264
Leads to: step 31

Step 18: Gene expression
Product: FASLG
Compartment: extracellular region
Activated by: FOXO3a [nucleus]
Negative regulators: FOXO3A/SIRT1 {active} [nucleus]
Evidence (PubMed): 10102273, 14976264

Step 19: Gene expression
Product: GADD45A
Activated by: FOXO3A/SIRT1 {active} [nucleus]
Evidence (PubMed): 11964479, 14976264

Step 20
RAL/GDP {inactive} + GTP => GDP + RAL/GTP {active}
Activated by: the process response to oxidative stress
Where:
  RAL/GDP {inactive} = complex of RAL, GDP
  RAL = any of RALA, RALB
  RAL/GTP {active} = complex of GTP, RAL
Evidence (PubMed): 15538382
Leads to: step 21

Step 21
JNK family => JNK family-active (MAPK8) {active}
Catalysed by: RAL/GTP {active}
Where:
  JNK family = any of Jnk1 (MAPK8), JNK2 (MAPK9), JNK3 (MAPK10)
  JNK family-active (MAPK8) {active} = any of Jnk1 (MAPK8) {active, O-phospho-L-threonine at 183, O4'-phospho-L-tyrosine at 185}, JNK2 (MAPK9) {active, O-phospho-L-threonine at 183, O4'-phospho-L-tyrosine at 185}, JNK3 (MAPK10) {active, O-phospho-L-threonine at 221, O4'-phospho-L-tyrosine at 223}
Evidence (PubMed): 15538382
Leads to: step 22

Step 22
FOXO4 => FOXO4 {O-phospho-L-threonine at 451, O-phospho-L-threonine at 455}
Compartment: nucleus
Catalysed by: JNK family-active (MAPK8) {active}
Evidence (PubMed): 15538382
Leads to: step 23

Step 23: Gene expression
Product: MNSOD (SOD2)
Activated by: FOXO4 {O-phospho-L-threonine at 451, O-phospho-L-threonine at 455} [nucleus]
Evidence (PubMed): 15538382

Step 24
FOXO1 => FOXO1 {O-phospho-L-threonine at 24, O-phospho-L-serine at 256, O-phospho-L-serine at 319}
Compartment: nucleus
Catalysed by: Akt1 {active, O-phospho-L-threonine at 308, O-phospho-L-serine at 473}
Evidence (PubMed): 10358075
Leads to: step 25, step 28

Step 25: Complex assembly
FOXO1 {O-phospho-L-threonine at 24, O-phospho-L-serine at 256, O-phospho-L-serine at 319} + 14-3-3 family => FOXO1/14-3-3 family {form 1}
Compartment: nucleus
Where:
  FOXO1/14-3-3 family {form 1} = complex of FOXO1 {O-phospho-L-threonine at 24, O-phospho-L-serine at 256, O-phospho-L-serine at 319}, 14-3-3 family
Evidence (PubMed): 11237865
Leads to: step 26

Step 26
FOXO1/14-3-3 family {form 1} => FOXO1/14-3-3 family {form 2}
Compartment: nucleus
Catalysed by: CK1 family
Where:
  FOXO1/14-3-3 family {form 2} = complex of FOXO1 {O-phospho-L-threonine at 24, O-phospho-L-serine at 256, O-phospho-L-serine at 319, O-phospho-L-serine at 322, O-phospho-L-serine at 325}, 14-3-3 family
  CK1 family = any of CK1 epsilon (CSNK1E), CK1 gamma-1 (CSNK1G1), CK1 alpha (CSNK1A1), CK1 gamma-3 (CSNK1G3), CK1 delta (CSNK1D), CK1 gamma-2 (CSNK1G2)
Evidence (PubMed): 11980723
Leads to: step 27

Step 27: Transport with reaction
FOXO1/14-3-3 family {form 2} [nucleus] => FOXO1/14-3-3 family {inactive} [cytoplasm]
Catalysed by: Ran/GTP/Exportin 1
Where:
  FOXO1/14-3-3 family {inactive} = complex of FOXO1 {O-phospho-L-threonine at 24, O-phospho-L-serine at 256, O-phospho-L-serine at 319, O-phospho-L-serine at 322, O-phospho-L-serine at 325}, 14-3-3 family
Evidence (PubMed): 11980723

Step 28: Complex assembly
SKP2 + FOXO1 {O-phospho-L-threonine at 24, O-phospho-L-serine at 256, O-phospho-L-serine at 319} [nucleus] => FOXO1/SKP2 {inactive}
Where:
  FOXO1/SKP2 {inactive} = complex of FOXO1 {ubiquitinylated lysine, O-phospho-L-threonine at 24, O-phospho-L-serine at 256, O-phospho-L-serine at 319}, SKP2
Evidence (PubMed): 15668399
Leads to: proteasomal ubiquitin-dependent protein catabolic process

Step 29: Complex assembly
beta catenin (CTNNB1) + FOXO1-3a-4 [nucleus] => FOXO1-3a-4/beta catenin
Where:
  FOXO1-3a-4 = any of FOXO3a, FOXO4, FOXO1
  FOXO1-3a-4/beta catenin = complex of FOXO1-3a-4, beta catenin (CTNNB1)
Evidence (PubMed): 15905404
Leads to: step 30

Step 30: Gene expression
Product: p27Kip1 (CDKN1B)
Activated by: FOXO1-3a-4/beta catenin
Evidence (PubMed): 15905404, 10783894
Leads to: step 31

Step 31
FOXO1 => FOXO1 {O-phospho-L-serine at 249}
Compartment: nucleus
Catalysed by: CDK2 {active}
Negative regulators: p27Kip1 (CDKN1B)
Evidence (PubMed): 17038621
Leads to: step 32

Step 32: Transport
FOXO1 {O-phospho-L-serine at 249} [nucleus] => FOXO1 {O-phospho-L-serine at 249} [cytoplasm]
Evidence (PubMed): 17038621

Step 33
FOXO3a => FOXO3a {O-phospho-L-threonine at 32, O-phospho-L-serine at 253}
Compartment: nucleus
Catalysed by: Akt1 {active, O-phospho-L-threonine at 308, O-phospho-L-serine at 473}
Evidence (PubMed): 10102273
Leads to: step 34, step 35

Step 34
FOXO3a {O-phospho-L-threonine at 32, O-phospho-L-serine at 253} => FOXO3a {O-phospho-L-threonine at 32, O-phospho-L-serine at 209, O-phospho-L-serine at 253}
Compartment: nucleus
Catalysed by: MSP (MST1)
Activated by: the process response to oxidative stress
Evidence (PubMed): 16751106
Leads to: step 35, step 37

Step 35: Complex assembly
FOXO3a {O-phospho-L-threonine at 32, O-phospho-L-serine at 253} + 14-3-3 family + FOXO3a {O-phospho-L-threonine at 32, O-phospho-L-serine at 209, O-phospho-L-serine at 253} => FOXO3A/14-3-3 + FOXO3a {O-phospho-L-threonine at 32, O-phospho-L-serine at 209, O-phospho-L-serine at 253}
Compartment: nucleus
Where:
  FOXO3A/14-3-3 = complex of FOXO3a {O-phospho-L-threonine at 32, O-phospho-L-serine at 253}, 14-3-3 family
Evidence (PubMed): 10102273, 16751106
Leads to: step 36, step 37

Step 36: Transport with reaction
FOXO3A/14-3-3 [nucleus] => FOXO3A/14-3-3 {inactive} [cytoplasm]
Catalysed by: Ran/GTP/Exportin 1
Where:
  FOXO3A/14-3-3 {inactive} = complex of FOXO3a {O-phospho-L-threonine at 32, O-phospho-L-serine at 253}, 14-3-3 family
Evidence (PubMed): 11864996

Step 37: Gene expression
Product: BIM (BCL2L11)
Activated by: FOXO3a {O-phospho-L-threonine at 32, O-phospho-L-serine at 209, O-phospho-L-serine at 253} [nucleus]
Negative regulators: FOXO3A/SIRT1 {active} [nucleus]
Evidence (PubMed): 14976264, 16751106, 11050388

Step 38
FOXO6 => FOXO6
Compartment: nucleus
Catalysed by: Akt1 {active, O-phospho-L-threonine at 308, O-phospho-L-serine at 473}
Evidence (PubMed): 12857750
Leads to: step 39

Step 39: Transport
FOXO6 [nucleus] => FOXO6 [cytoplasm]
Evidence (PubMed): 12857750

Step 40: Gene expression
Product: MAFbx (FBXO32)
Activated by: FOXO3a [nucleus]
Evidence (PubMed): 15109499

Step 41: Gene expression
Product: G6PC (G6PC1)
Activated by: FOXO1 [nucleus]
Evidence (PubMed): 10960473

Step 42: Gene expression
Product: MNSOD (SOD2)
Activated by: FOXO3a [nucleus]
Evidence (PubMed): 12239572

Step 43: Transport with reaction
FOXO3a [nucleus] => FOXO3a {inactive, O-phospho-L-threonine at 32, O-phospho-L-serine at 315} [cytoplasm]
Catalysed by: SGK1 {active, O-phospho-L-threonine at 256, O-phospho-L-serine at 422} [nucleus]
Evidence (PubMed): 11154281

Step 44: Gene expression
Product: P130 (RBL2)
Activated by: FOXO3a [nucleus]
Evidence (PubMed): 11884591

Step 45: Transport with reaction
FOXO3a [nucleus] => FOXO3a {inactive, ubiquitinylated lysine, O-phospho-L-serine at 644} [cytoplasm]
Catalysed by: IKK beta (IKBKB)
Evidence (PubMed): 15084260

Step 46: Gene expression
Product: BCL6
Activated by: FOXO3a [nucleus]
Evidence (PubMed): 15509806

Step 47: Gene expression
Product: Cyclin B1 (CCNB1)
Activated by: FOXO3a [nucleus]
Evidence (PubMed): 11607034

Step 48: Gene expression
Product: PLK1
Activated by: FOXO3a [nucleus]
Evidence (PubMed): 11607034

Step 49: Transport with reaction
FOXO3a [nucleus] => FOXO3a {inactive, ubiquitinylated lysine, O-phospho-L-serine at 644} [cytoplasm]
Catalysed by: IKK alpha (CHUK)
Evidence (PubMed): 15084260

Step 50: Gene expression
Product: CAT
Activated by: FOXO3a [nucleus]
Evidence (PubMed): 11884717

Members (50): AKT1, BCL2L11, BCL6, CAT, CCNB1, CDK2, CDKN1B, CHUK, CREBBP, CSNK1A1, CSNK1D, CSNK1E, CSNK1G1, CSNK1G2, CSNK1G3, CTNNB1, EP300, FASLG, FBXO32, FOXO1, FOXO3, FOXO4, FOXO6, G6PC1, GADD45A, IKBKB, KAT2B, MAPK10, MAPK8, MAPK9, MST1, PLK1, RALA, RALB, RAN, RBL2, SFN, SGK1, SIRT1, SKP2, SOD2, USP7, XPO1, YWHAB, YWHAE, YWHAG, YWHAH, YWHAQ, YWHAZ, ZFAND5